Peli2: innate immunity interactions
Curated in InnateDB. Organism: Mus musculus.

- Peli2 interacts with Irak1 (physical association). anti tag coimmunoprecipitation, kidney cell line, PMID 12370331; unspecified method, PMID 12370331
- Peli2 physically interacts with Bcl10 (physical interaction). anti tag coimmunoprecipitation, macrophage, ascites, PMID 15213237